Protein: Plcg1 (phospholipase C, gamma 1)
Organism: Mus musculus
Source: PhosphoSitePlus regulatory sites
Protein type: Carbohydrate Metabolism - inositol phosphate; EC 3.1.4.11; Motility/polarity/chemotaxis; Phospholipase
UniProt: Q62077

Modified sites with a known effect (2):
- Y771 phosphorylation: IGTAEPDyGALYEGR | function: molecular association, regulation; protein conformation | process: cell cycle regulation; cell motility, altered | protein binding: PLCG1 (induced) | PMID 18515860; 26687682
- Y783 phosphorylation: EGRNPGFyVEANPMP | function: molecular association, regulation; protein conformation | process: cell growth, induced; apoptosis, inhibited; cell adhesion, altered | protein binding: PLCG1 (induced) | PMID 15657076; 15764700; 19917685; 26687682; 38509561
